# alpha-Hydroxytamoxifen
KEGG compound C16544

[Properties]
  Formula: C26H29NO2
  Exact mass: 387.2198
  Mol weight: 387.51

[Reactions]
  Tamoxifen + NADPH + Oxygen + H+ <=> alpha-Hydroxytamoxifen + NADP+ + H2O (R08271, EC 1.14.14.-)

[Pathways]
  Drug metabolism - cytochrome P450 (map00982)

[Cross-references]
  CAS: 97151-02-5
  PubChem: 51090873
  ChEBI: 80553
  J-GLOBAL: J707.465D
